# Hydropyrenol
KEGG compound C22109

Properties
* Formula: C20H34O
* Exact mass: 290.2610
* Mol weight: 290.48

Reactions
* Geranylgeranyl diphosphate + H2O <=> Hydropyrenol + Diphosphate (R12364, EC 4.2.3.202)

Cross-references
* PubChem: 384585162
